1 reaction in ModelSEED biochemistry, ordered through shared intermediates.

1. NADH + O2 + H+ + 2-Chlorobenzoate => NAD + CO2 + Catechol + Cl-
  2-chlorobenzoate,NADH:oxygen oxidoreductase (1,2-hydroxylating, dechlorinating, decarboxylating), rxn05924; EC 1.14.12.13

The MetaCyc pathway above is 2-chlorobenzoate degradation.
Classes: Chlorobenzoate Degradation; Chloroaromatic Compound Degradation; Chlorinated Compound Degradation; Aromatic Compound Degradation; Degradation/Utilization/Assimilation